Text mining of the figure suggests these Homo sapiens genes: KDSR, CERS1, CERS6, CERS5, CERS3, CERS2, CERS4, SPHK1, SPHK2, DEGS1

Caption: Sphingolipids implicated in pulmonary fibrosis, their structure, and metabolizing enzymes. An overview of de novo pathways of sphingolipid biosynthesis. Formation of the precursor 3-keto dihydrosphingosine from palmitoyl-CoA and L-serine catalyzed by SPT is the initial rate-limiting step, followed by generation of complex sphingolipids catalyzed by specific metabolic enzymes resulting in the generation of ceramides, sphingosine, sphingosine-1-phosphate (S1P), ceramide-1-phosphate and glucosyl ceramide. S1P or Dihydro S1P is hydrolyzed by S1PL to ∆2-hexadecenal or hexadecanal, respectively, and ethanolamine phosphate. S1P or dihydro S1P is also converted back to sphingosine by SPP. Dysregulation of the metabolic pathway intermediates is involved in the pathogenesis of pulmonary fibrosis. CerS1-6—Ceramide synthase 1-6, DEGS1—Delta 4-Desaturase Sphingolipid 1, KDSR—Keto dihydrosphingosine reductase, SPT—Serine palmitoyltransferase, SMase—Sphingomyelinase, SM synthase—Sphingomyelin synthase, SPHK1—Sphingosine kinase 1, SPHK2—Sphingosine kinase 2, S1P—Sphingosine-1-phosphate, SPP—Sphingosine-1-phosphate phosphatase, S1PL—Sphingosine-1-phosphate lyase.
Paper: Lipid Mediators Regulate Pulmonary Fibrosis: Potential Mechanisms and Signaling Pathways. Vidyani Suryadevara, et al. Int J Mol Sci. 2020 Jun;21(12):4257. PMC7352853, Figure 2
Pathway figure: Sphingolipids implicated in pulmonary fibrosis, their structure, and metabolizing enzymes
